Crabp1 (MGI:MGI:88490)
Organism: Mus musculus
Type: Gene Ontology causal activity model

Annotated activities:
- Crabp1 has retinoid binding [author statement supported by traceable reference: PMID 11022035]
Other statements:
- Crabp1 (located in cytoplasm (part of amacrine cell)) [direct assay: PMID 19389377]